# Annexin IV (gene ANXA4, UniProt A1L514, BMDBP02823)

Organism: Bos taurus
Type: enzyme
General function: Involved in calcium ion binding

## Associated metabolites
Calcium